Pathway figure: Schematic representation of the signaling apoptotic pathways induced by TEF
Paper: Terfenadine induces apoptosis and autophagy in melanoma cells through ROS-dependent and -independent mechanisms. Francesca Nicolau-Galmés, et al. Apoptosis. 2011 Dec;16(12):1253-1267. PMC3204001, F12

Caption: Schematic representation of the signaling apoptotic pathways induced by TEF. TEF rapidly induces ER calcium release through PLC-IP3pathway [], leading to caspase-4 activation and to intracellular calcium increase. Accumulation of calcium in the nucleus (N) causes DNA damage; and in the mitochondria (M) it induces ROS production. An increase of ROS levels can cause DNA damage in the nucleus and cytochrome c release from mitochondria, leading to caspase-9 activation. Caspase-9 can also be directly activated by caspase-4. Caspase-2 and the p53/p73 signaling pathway become activated in response to DNA damage. Caspase-2 can directly cause cytochrome c release from mitochondria. p53 can induce cell cycle arrest through p21 induction and p73 could be responsible of Noxa induction and subsequent cytochrome c release and caspase-9 activation. The initiator caspases-2, -4 and -9 cause executioner caspases activation and apoptosis
